Organism: Solidesulfovibrio magneticus (strain ATCC 700980 / DSM 13731 / RS-1) (Desulfovibrio magneticus)

Member: Glucose-6-phosphate isomerase, gene pgi (DMR_22840), UniProt C4XST3, EC 5.3.1.9
  alpha-D-glucose 6-phosphate = beta-D-fructose 6-phosphate [RHEA:11816]
  Location: Cytoplasm
  Evidence for the pathway: by sequence model

Pathway: gluconeogenesis (carbohydrate biosynthesis) in Solidesulfovibrio magneticus (strain ATCC 700980 / DSM 13731 / RS-1) (Desulfovibrio magneticus).
